Relations of Homo sapiens CIB2 in Comparative Toxicogenomics Database, through Pathway Commons
Pathway Commons computed the links between genes from records about chemicals. Many just mean that two genes share a chemical or a treatment in the cited papers.

CIB2 is affected by Arsenic [PMID 36861143]; CGP 52608 [PMID 28238834]; Vitamin E [PMID 19244175]; acrylamide [PMID 32763439]; all-trans-retinoic acid [PMID 33167477]; benzo[a]pyrene [PMID 27901495, 32234424]; benzo[e]pyrene [PMID 30157460]; butanal [PMID 26079696]; carbamazepine [PMID 25979313]; methapyrilene [PMID 30157460]; pentanal [PMID 26079696]; potassium chromate [PMID 22714537]; thimerosal [PMID 27188386]; valproic acid [PMID 17292431, 21427059, 23179753, 25979313, 29154799].
CIB2 is in a complex with RORA.